RHEA:70667: a fatty acyl-[ACP] + L-lysyl-[protein] = N(6)-(fatty acyl)-L-lysyl-[protein] + holo-[ACP] + H(+)

Left side:
- a fatty acyl-[ACP]: GENERIC:14125; reactive part O-(S-fatty acylpantetheine-4'-phosphoryl)-L-serine residue (CHEBI:138651)
- L-lysyl-[protein]: GENERIC:9752; reactive part L-lysine residue (CHEBI:29969)
Right side:
- N(6)-(fatty acyl)-L-lysyl-[protein]: GENERIC:17946; reactive part N(6)-(fatty acyl)-L-lysine residue (CHEBI:189854)
- holo-[ACP]: GENERIC:9685; reactive part O-(pantetheine-4'-phosphoryl)-L-serine residue (CHEBI:64479)
- H(+) [hydron]: CHEBI:15378; formula H, charge 1; SMILES [H+]
Reaction SMILES (left to right): *N[C@@H](COP(=O)([O-])OCC(C)(C)[C@@H](O)C(=O)NCCC(=O)NCCSC(*)=O)C(*)=O.*N[C@@H](CCCC[NH3+])C(*)=O>>*N[C@@H](CCCCNC(*)=O)C(*)=O.*N[C@@H](COP(=O)([O-])OCC(C)(C)[C@@H](O)C(=O)NCCC(=O)NCCS)C(*)=O.[H+]
Status: approved, chemically balanced.
General form of 3 reaction(s):
- tetradecanoyl-[ACP] + L-lysyl-[protein] = N(6)-tetradecanoyl-L-lysyl-[protein] + holo-[ACP] + H(+) (RHEA:70611)
- hexadecanoyl-[ACP] + L-lysyl-[protein] = N(6)-hexadecanoyl-L-lysyl-[protein] + holo-[ACP] + H(+) (RHEA:70615)
- (9Z)-hexadecenoyl-[ACP] + L-lysyl-[protein] = N(6)-[(9Z)-hexadecenoyl]-L-lysyl-[protein] + holo-[ACP] + H(+) (RHEA:70651)

Enzymes curated in Swiss-Prot (10 proteins, 6 organisms):
- Actinobacillus pleuropneumoniae (Haemophilus pleuropneumoniae): apxIIC, RTX-II toxin-activating lysine-acyltransferase ApxIIC (P0A3I3; physiological direction left-to-right; by similarity); apxIC, RTX-I toxin-activating lysine-acyltransferase ApxIC (P55132; physiological direction left-to-right; experimental; PMID:26016525); apxIIIC, RTX-III toxin-activating lysine-acyltransferase ApxIIC (Q04474; physiological direction left-to-right; by similarity)
- Actinobacillus suis: apxIIC, RTX-II toxin-activating lysine-acyltransferase ApxIIC (P0A3I4; physiological direction left-to-right; by similarity)
- Aggregatibacter actinomycetemcomitans (Actinobacillus actinomycetemcomitans) (Haemophilus actinomycetemcomitans): ltxC, Leukotoxin-activating lysine-acyltransferase LtxC (P16461; physiological direction left-to-right; by similarity)
- Mannheimia haemolytica (Pasteurella haemolytica): lktC, Leukotoxin-activating lysine-acyltransferase LktC serotype A1 (P16533; physiological direction left-to-right; by similarity); lktC, Leukotoxin-activating lysine-acyltransferase LktC serotype T3 (P55120; physiological direction left-to-right; by similarity); lktC, Leukotoxin-activating lysine-acyltransferase LktC serotype A11 (P55121; physiological direction left-to-right; by similarity)
- Pasteurella haemolytica-like sp. (strain 5943B): lktC, Leukotoxin-activating lysine-acyltransferase LktC (P55124; physiological direction left-to-right; by similarity)
- Vibrio cholerae serotype O1 (strain ATCC 39315 / El Tor Inaba N16961): rtxC, Lysine-acyltransferase RtxC (Q9X4W3; physiological direction left-to-right; by similarity)

Literature: PMID:32461253
